Urea degradation in Rhizobium rhizogenes (strain K84 / ATCC BAA-868) (Agrobacterium radiobacter)

Class: Nitrogen metabolism

Sub-pathway: CO(2) and NH(3) from urea (urease route)
Step 1 of 1: Urease subunit gamma, gene ureA (Arad_3472), UniProt B9J8M6, EC 3.5.1.5
  urea + 2 H2O + H(+) = hydrogencarbonate + 2 NH4(+) [RHEA:20557]
  Location: Cytoplasm
  Evidence for the pathway: by sequence model
Step 1 of 1: Urease subunit beta, gene ureB (Arad_3470), UniProt B9J8M5, EC 3.5.1.5
  urea + 2 H2O + H(+) = hydrogencarbonate + 2 NH4(+) [RHEA:20557]
  Location: Cytoplasm
  Evidence for the pathway: by sequence model
Step 1 of 1: Urease subunit alpha, gene ureC (Arad_3467), UniProt B9J8M3, EC 3.5.1.5
  urea + 2 H2O + H(+) = hydrogencarbonate + 2 NH4(+) [RHEA:20557]
  Cofactors: Ni cation
  Location: Cytoplasm
  Evidence for the pathway: by sequence model
